Deleted entry
EC 1.13.11.7
Class: Oxidoreductases > Acting on single donors with incorporation of molecular oxygen (oxygenases) > With incorporation of two atoms of oxygen

## Comment
  Deleted entry: 3,4-dihydroxyphenylacetate 3,4-dioxygenase

## History
  EC 1.13.11.7 created 1965 as EC 1.13.1.7, transferred 1972 to EC 1.13.11.7, deleted 1980
